One subsystem of Escherichia coli str. B substr. BL21(DE3) (BioModels MODEL2408040002), a genome-scale metabolic model of Escherichia coli: 3 reactions and 5 genes.
The model assigns no subsystems; reactions are grouped by the KEGG pathway of their KEGG reaction, so a group may be only a fragment of its pathway.

reaction | equation | compartment | EC | gene rule | PMID
FMN reductase | FMN + H+ + NADPH => Reduced FMN + NADP+ | cytosol | 1.5.1.-, 1.5.1.38, 1.5.1.39 | ssuE [ECD_00941] or fre [ECD_03735] or (cysJ [ECD_02609] and cysI [ECD_02608]) | -
Hexokinase (D-glucose:ATP) | ATP + D-Glucose => ADP + D-Glucose 6-phosphate + H+ | cytosol | 2.7.1.1, 2.7.1.2 | glk [ECD_02298] | -
FMN reductase | FMN + H+ + NADH => Reduced FMN + NAD+ | cytosol | 1.5.1.-, 1.5.1.36, 1.5.1.39, 1.5.1.41, 1.5.1.42 | ssuE [ECD_00941] or fre [ECD_03735] | -

Genes: ssuE, fre, cysJ, cysI, glk

Subsystem: Butirosin and neomycin biosynthesis